Target: MNT
Organism: Homo sapiens
Identifier: Q99583
Protein name: Max-binding protein MNT

Regulation collected from pathway and interaction resources:
1. MAX (Protein max) activates MNT [HINT, HPRD, IntAct, Lit-BM-17, SIGNOR, SPIKE; PMID 33961781, 9184233, 18271930, 20946988, 25609649, 27705803, 7954804]
2. MYC (Myc proto-oncogene protein) induces transcription of MNT [ExTRI, ReMap, TFactS, DoRothEA confidence A; PMID 11983916, 19086036]
3. AR (Androgen receptor) regulates transcription of MNT [HTRIdb; PMID 20610535]
4. FOXP3 (Forkhead box protein P3) regulates transcription of MNT [HTRIdb; PMID 20554955]
5. hsa-miR-210-3p targets the mRNA of MNT [miRTarBase; PMID 19652553, 23618526]
6. hsa-miR-378a-3p targets the mRNA of MNT [miRTarBase; PMID 33261009]
7. Binding partners, no direction known: MLX [HINT, HPRD, Lit-BM-17, SPIKE; PMID 10918583, 11230181, 33961781]; MNT [HINT, HPRD, Lit-BM-17; PMID 10918583, 9184233]; SIN3A [HPRD, Lit-BM-17, SPIKE; PMID 9184233]

Intercellular roles and location: intracellular